Pathway figure: Two biocatalytic pathways for the oxidation of fatty acids, in which Beta-oxidation pathway can be blocked by deletion of the gene encoding acyl CoA dehydrogenase
Paper: Precision Oligomeric
Building Blocks toward Chemically
Recyclable Polyolefin-like Materials. Ling-Hong Zeng, et al. Precis Chem. 2025 Oct 17;4(2). PMC12933492, F5

Caption: Two biocatalytic pathways for the oxidation of fatty acids, in which β-oxidation pathway can be blocked by deletion of the gene encoding acyl CoA dehydrogenase. Moreover, ω-hydroxy fatty acids can be produced by blocking related genes encoding enzymes for their further oxidation
